Text mining of the figure suggests these Homo sapiens genes: VHL, CUL2, TGFA, F2, EGFR

Caption: The VHL gene complex targets hypoxia-inducible factors (HIF) for ubiquitin-mediated degradation. When there is a mutation in the VHL gene in clear cell kidney cancer, in either the elongin binding or the HIF binding domain (A), HIF is not degraded and this protein over-accumulates. Increased HIF levels lead to increased transcription of a number of downstream pathway genes that are thought to be important in kidney cancer, such as vascular endothelial growth factor (VEGF), the glucose transporter, GLUT1, and transforming growth factor _ (TGF_) (B). Targeted approaches to therapy currently include tyrosine kinase inhibitors that target the downstream gene receptors (C). Other approaches being developed to target the VHL-HIF pathway in clear cell kidney cancer include the development of small molecules or other agents which block HIF transcription. Reprinted from Linehan et al. [].
Paper: The Clinical Implications of the Genetics of Renal Cell Carcinoma. Inger Rosner, et al. Urol Oncol. ;27(2):131-136. PMC2686112, Fig. 1
Pathway figure: VHL gene complex targets hypoxia-inducible factors (HIF) for ubiquitin-mediated degradation
